Organism: Homo sapiens

Regulation collected from pathway and interaction resources:
- Signalling regulators without a cited paper, each activates [this gene product]: SRSF2, U2AF1, U2AF2 [Wang]
- AR (Androgen receptor) regulates transcription of [this gene product] [HTRIdb; PMID 20610535]
- FOXP3 (Forkhead box protein P3) regulates transcription of [this gene product] [HTRIdb; PMID 20554955]
- Binding partners, no direction known: ISY1 [DIP, HINT; PMID 25599396, 33961781, 36867703]; NCBP1 [HINT, HPRD; PMID 2148205, 32960270, 33961781]; SF3A2 [HINT, IntAct, SPIKE; PMID 33961781, 35271311, 17332742]; SF3A3 [DIP, HINT; PMID 8211112, 29360106, 33961781, 35271311]; SNRPA [HINT, HuRI, IntAct, Wang; PMID 34133714, 35271311, 22365833, 25416956, 32296183]; SNRPB [HINT, Wang; PMID 28076346, 28781166, 29361316, 30705154, 30975767, 32494006, 33243851, 33961781, 35271311, 36797247, 36867703, 38196034, 38778104]; SNRPB2 [BioGRID, HINT, HPRD, IntAct, Lit-BM-17, Wang; PMID 9716128, 28076346, 28502770, 28781166, 29301961, 29360106, 29361316, 30315277, 30705154, 30728453, 30975767, 32494006, 33007253, 33243851, 33961781, 35271311, 35705093, 36797247, 36867703, 37165190, 38196034, 38658629, 38778104, 22365833, 31515488, 26186194]; SNRPD2 [HINT, Wang; PMID 33961781, 35271311]; SNRPD3 [HINT, Wang; PMID 28502770, 29301961, 29360106, 30315277, 30728453, 33961781, 35705093, 37165190, 38658629]; SNRPF [HINT, IntAct; PMID 33961781, 35271311, 22365833]; XAB2 [DIP, HINT, IntAct; PMID 25599396, 28076346, 33961781]

Intercellular roles and location: intracellular

Target: SNRPA1
Identifier: P09661
Protein name: U2 small nuclear ribonucleoprotein A'